LMO7: pathway-derived functional interactions
Reactome functional interaction network. Organism: Homo sapiens.

- LMO7 acts on [catalysis, same complex, shared input] UBE2A.
- LMO7 acts on and is acted on by [catalysis, same complex, shared input] CCDC22, COMMD1, CUL1, DCUN1D3, RBX1, RPS27A, SKP1, UBA52, UBB, UBC.
- LMO7 acts on and is acted on by [catalysis, shared input] BTRC, CCNF, DTX3L, FBXL12, FBXL13, FBXL14, FBXL15, FBXL16, FBXL18, FBXL19, FBXL20, FBXL21P, FBXL22, FBXL3, FBXL4, FBXL5, FBXL7, FBXL8, FBXO10, FBXO11, FBXO15, FBXO17, FBXO2, FBXO21, FBXO22, FBXO27, FBXO30, FBXO31, FBXO32, FBXO4, FBXO40, FBXO41, FBXO44, FBXO6, FBXO7, FBXO9, FBXW10, FBXW11, FBXW12, FBXW2, FBXW4, FBXW5, FBXW7, FBXW8, FBXW9, HECTD2, HERC5, HERC6, HUWE1, LONRF1, MIB2, MYLIP, NEDD4L, RBBP6, RBCK1, RLIM, RNF114, RNF115, RNF144B, RNF19A, RNF19B, RNF213, RNF217, SIAH1, SIAH2, SKP2, SMURF2, SPSB1, TRIM21, TRIM36, TRIM69, TRIP12, UBR2, UNKL, WSB1, ZNRF1, ZNRF2.
- LMO7 is acted on by [catalysis, inhibition, same complex, shared input] DCUN1D1, NEDD8, UBE2M.
- LMO7 is acted on by [catalysis] COPS2, COPS3, COPS4, COPS5, COPS6, COPS7A, COPS7B, COPS8, GPS1.
- LMO7 is acted on by [expression control] EP300, FOS, JUN.
- LMO7 is functionally linked, without direction, to [same complex, shared input] CAND1.